Possible Homo sapiens genes, matched automatically to the figure's text: MTOR, RPTOR, AKT1, AKT3, IRS1, AKT2, IGF1R, TFAP2A

Caption: (A) The canonical view in which IRS-1 functions as a signaling mediator of IGF-IR to the PI3K-Akt pathway through their Tyr phosphorylation. The molecular basis for closed interactions between IGF-IR endocytosis and its signaling components has been poorly understood. (B) A proposed model for IRS-1-mediated surface retention of IGF-IR and sustained IGF signaling. The ability of IRS-1 to interact with AP2 prolongs the surface retention of active IGF-IR, which is caused by the inhibition of AP2-dependent IGF-IR internalization. After long-term stimulation of IGF, IRS-1 is degraded by mTORC1 feedback signal, which functions as a brake release to trigger the initiation of IGF-IR internalization. Accelerating IGF-IR internalization caused by IRS-1 depletion leads to the shift from sustained to transient Akt signaling.
Paper: IRS-1 acts as an endocytic regulator of IGF-I receptor to facilitate sustained IGF signaling. Yosuke Yoneyama, et al. eLife. 2018;7:e32893. PMC5903866, F9
Pathway figure: Model of IRS-1-mediated control for delayed IGF-IR internalization and its role in the sustained IGF signaling
